cyp3c1 (ZFIN:ZDB-GENE-030131-3060)
Organism: Danio rerio
Type: Gene Ontology causal activity model

Annotated activities:
- cyp3c1 has heme binding [PMID 16414346]